Dysregulated prolonged Toll Like Receptor 9 (TLR9) activation leading to Multi Organ Failure involving Acute Respiratory Distress Syndrome (ARDS)
Adverse outcome pathway 377, AOP-Wiki. Short name: TLR9 activation leading to Multi Organ Failure and ARDS

Events in order:
1. Molecular initiating event: Prolonged TLR9 activation [molecular level]
2. Key event: Th17 cell migration and inflammation induction [cellular level]
3. Key event: Increase, Oxidative Stress [molecular level]
4. Key event: Diminished protective oxidative stress response [cellular level]
5. Key event: Increase, Mitochondrial dysfunction [cellular level]
6. Key event: Increase, Cell injury/death [cellular level]
7. Key event: Increase, Cell death [cellular level]
8. Key event: Increase, Tissue/organ damage [organ level]
9. Key event: Increase, Damage-associated molecular pattern release [tissue level]
10. Key event: Toll Like Receptor (TLR) Dysregulation [molecular level]
11. Key event: increased platelet surface TLR9 expression [cellular level]
12. Key event: formation of neutrophil extracellular traps (NETs) [cellular level]
13. Key event: Platelet-neutrophil interactions, Increased [cellular level]
14. Key event: Thrombosis and Disseminated Intravascular Coagulation [individual level]
15. Key event: Hyperinflammation [tissue level]
16. Key event: Inflammation, Liver [organ level]
17. Key event: systemic inflammatory response syndrome [individual level]
18. Key event: Increase, the risk of acute respiratory failure [organ level]
19. Key event: Heart failure [organ level]
20. Key event: Occurrence, Kidney toxicity [organ level]
21. Key event: Increased, Kidney Failure [population level]
22. Key event: increased MyD88 activation [molecular level]
23. Key event: NLRP3 inflammasome activity, increased [molecular level]
24. Key event: Increased activation, Nuclear factor kappa B (NF-kB) [cellular level]
25. Key event: Release, Cytokine [cellular level]
26. Key event: Increased Pro-inflammatory mediators [tissue level]
27. Key event: Increased, secretion of proinflammatory mediators [cellular level]
28. Key event: Increased, recruitment of inflammatory cells [tissue level]
29. Adverse outcome: Multi Organ Failure involving Acute Respiratory Distress Syndrome [individual level]
30. Adverse outcome: Increased Mortality [population level]

Causal links:
- Prolonged TLR9 activation -> increased MyD88 activation (adjacent, evidence high, quantitative understanding high)
- Prolonged TLR9 activation -> NLRP3 inflammasome activity, increased (adjacent, evidence moderate)
- increased MyD88 activation -> Increased activation, Nuclear factor kappa B (NF-kB) (adjacent, evidence high, quantitative understanding high)
- Increased activation, Nuclear factor kappa B (NF-kB) -> Release, Cytokine (adjacent, evidence high, quantitative understanding high)
- Increased activation, Nuclear factor kappa B (NF-kB) -> Increased Pro-inflammatory mediators (adjacent, evidence high, quantitative understanding high)
- Increased activation, Nuclear factor kappa B (NF-kB) -> Increased, secretion of proinflammatory mediators (adjacent, evidence high, quantitative understanding high)
- Release, Cytokine -> Increased, recruitment of inflammatory cells (adjacent, evidence high, quantitative understanding high)

Prototypical stressors: cell free mitochondrial DNA (mtDNA); unmethylated CpG motifs (DNA;RNA;ODN); SARS-CoV; Sars-CoV-2; Danger Associated Molecular Patters (DAMPs); Pathogen Associated Molecular Patterns (PAMPs)

Life stages: Old Age (moderate), Adult, reproductively mature, Birth to < 1 month (moderate)
Sex: Mixed (high)

Regulatory relevance (Increased Mortality):
Increased mortality is one of the most common regulatory assessment endpoints, along with reduced growth and reduced reproduction.